MNXR166342: reaction in the MetaNetX namespace

Reaction: diphosphate (MNXM11) + AMP (MNXM728294) + an acyl-CoA (MNXM729257) = ATP (MNXM3) + CoA (MNXM727276) + a carboxylate (MNXM739611)
Not balanced or not checked.
Compounds:
- diphosphate (MNXM11; chebi:33019), HO7P2, charge -3, SMILES [H]OP(=O)([O-])OP(=O)([O-])[O-]
- AMP (MNXM728294; chebi:456215), C10H12N5O7P, charge -2, SMILES NC1=NC=NC2=C1N=CN2[C@@H]1O[C@H](COP(=O)([O-])[O-])[C@@H](O)[C@H]1O
- an acyl-CoA (MNXM729257; chebi:58342), C22H31N7O17P3S*, charge -4, SMILES [*]C(=O)SCCNC(=O)CCNC(=O)[C@H](O)C(C)(C)COP(=O)([O-])OP(=O)([O-])OC[C@H]1O[C@@H](N2C=NC3=C2N=CN=C3N)[C@H](O)[C@@H]1OP(=O)([O-])[O-]
- ATP (MNXM3; chebi:30616), C10H12N5O13P3, charge -4, SMILES NC1=NC=NC2=C1N=CN2[C@@H]1O[C@H](COP(=O)([O-])OP(=O)([O-])OP(=O)([O-])[O-])[C@@H](O)[C@H]1O
- CoA (MNXM727276; chebi:57287), C21H32N7O16P3S, charge -4, SMILES CC(C)(COP(=O)([O-])OP(=O)([O-])OC[C@H]1O[C@@H](N2C=NC3=C2N=CN=C3N)[C@H](O)[C@@H]1OP(=O)([O-])[O-])[C@@H](O)C(=O)NCCC(=O)NCCS
- a carboxylate (MNXM739611; chebi:29067), CO2*, charge -1, SMILES [*]C(=O)[O-]

The same reaction in each source database:
- Rhea 24336: a carboxylate + ATP + CoA = an acyl-CoA + AMP + diphosphate
